TrpA1 is a shear stress mechanosensing channel regulating intestinal stem cell proliferation in Drosophila. PMID:37224252. (D.mel)
Organism: Drosophila melanogaster
Type: Gene Ontology causal activity model
Gene products: TrpA1

Activities:
1. calcium channel activity, enabled by TrpA1 [direct assay: PMID 37224252]
   occurs in: plasma membrane [PMID 37224252]; enteroendocrine cell [PMID 37224252]
   part of: cellular response to pulsatile fluid shear stress [PMID 37224252]